Left side:
- 1-(9Z-octadecenoyl)-sn-glycero-3-phospho-(1'-sn-glycerol) [1-(9Z-octadecenoyl)-sn-glycero-3-phospho-(1'-sn-glycerol)(1−)]: CHEBI:72828; formula C24H46O9P, charge -1; SMILES CCCCCCCC/C=C\CCCCCCCC(=O)OC[C@@H](O)COP(=O)([O-])OC[C@@H](O)CO
- dodecanoyl-CoA [lauroyl-CoA(4−)]: CHEBI:57375; formula C33H54N7O17P3S, charge -4; SMILES CCCCCCCCCCCC(=O)SCCNC(=O)CCNC(=O)[C@H](O)C(C)(C)COP(=O)([O-])OP(=O)([O-])OC[C@H]1O[C@@H](n2cnc3c(N)ncnc32)[C@H](O)[C@@H]1OP(=O)([O-])[O-]
Right side:
- 1-(9Z-octadecenoyl)-2-dodecanoyl-sn-glycero-3-phospho-(1'-sn-glycerol) [1-oleoyl-2-lauroyl-sn-glycero-3-phospho-(1'-sn-glycerol)(1−)]: CHEBI:77000; formula C36H68O10P, charge -1; SMILES CCCCCCCC/C=C\CCCCCCCC(=O)OC[C@H](COP(=O)([O-])OC[C@@H](O)CO)OC(=O)CCCCCCCCCCC
- CoA [coenzyme A(4−)]: CHEBI:57287; formula C21H32N7O16P3S, charge -4; SMILES CC(C)(COP(=O)([O-])OP(=O)([O-])OC[C@H]1O[C@@H](n2cnc3c(N)ncnc32)[C@H](O)[C@@H]1OP(=O)([O-])[O-])[C@@H](O)C(=O)NCCC(=O)NCCS
Reaction SMILES (left to right): CCCCCCCC/C=C\CCCCCCCC(=O)OC[C@@H](O)COP(=O)([O-])OC[C@@H](O)CO.CCCCCCCCCCCC(=O)SCCNC(=O)CCNC(=O)[C@H](O)C(C)(C)COP(=O)([O-])OP(=O)([O-])OC[C@H]1O[C@@H](N2C=NC3=C2N=CN=C3N)[C@H](O)[C@@H]1OP(=O)([O-])[O-]>>CCCCCCCC/C=C\CCCCCCCC(=O)OC[C@H](COP(=O)([O-])OC[C@@H](O)CO)OC(=O)CCCCCCCCCCC.CC(C)(COP(=O)([O-])OP(=O)([O-])OC[C@H]1O[C@@H](N2C=NC3=C2N=CN=C3N)[C@H](O)[C@@H]1OP(=O)([O-])[O-])[C@@H](O)C(=O)NCCC(=O)NCCS
Status: approved, chemically balanced.

Enzymes curated in Swiss-Prot (2 proteins, 2 organisms):
- Homo sapiens (Human): LPGAT1, Acyl-CoA:lysophosphatidylglycerol acyltransferase 1 (Q92604; physiological direction left-to-right; experimental; PMID:15485873)
- Mus musculus (Mouse): Lpgat1, Acyl-CoA:lysophosphatidylglycerol acyltransferase 1 (Q91YX5; physiological direction left-to-right; by similarity)

Literature: PMID:15485873

These participants make up RHEA:40099: 1-(9Z-octadecenoyl)-sn-glycero-3-phospho-(1'-sn-glycerol) + dodecanoyl-CoA = 1-(9Z-octadecenoyl)-2-dodecanoyl-sn-glycero-3-phospho-(1'-sn-glycerol) + CoA
Specific form of: 1-acyl-sn-glycero-3-phospho-(1'-sn-glycerol) + an acyl-CoA = a 1,2-diacyl-sn-glycero-3-phospho-(1'-sn-glycerol) + CoA (RHEA:33203)
